Enzyme class EC 4.4.-.-: Lyases > Carbon-sulfur lyases

Members:

- EC 4.4.1.-: Carbon-sulfur lyases
